malT (mal regulon transcriptional activator, malT, UniProt P06993)

Organism: Escherichia coli K-12

Function:
Positively regulates the transcription of the maltose regulon whose gene products are responsible for uptake and catabolism of malto-oligosaccharides. Binds and recognizes a DNA motif (called the malT box): 5'-GGA[TG]GA-3'.

Reactions it takes part in:
malT + Maltotriose + Adenosine triphosphate => MalT-Maltotriose-ATP DNA-binding transcriptional activator